Target: OSGIN2
Organism: Homo sapiens
Identifier: Q9Y236
Protein name: Oxidative stress-induced growth inhibitor 2

Regulation collected from pathway and interaction resources:
1. FOXP3 (Forkhead box protein P3) regulates transcription of OSGIN2 [HTRIdb; PMID 20554955]

Intercellular roles and location: intracellular, ligand